Possible Homo sapiens genes, matched automatically to the figure's text: FH, PC, APC, CD46, CD59, CD55

Caption: Molecular pathways of the neuro-immune hemostasis model. Cytokine activation of JAK-STAT tyrosine kinase receptor can be turned off by SOCS expression and, together with the complement regulation and the biased activation of PAR-1/β arrestin (β arr2) (orange pathway), they enhance the adaptive response. The canonical activation of PAR1, together with tyrosine kinase receptor activation and the fibrin deposition (blue pathway), accelerate maladaptive cellular changes.
Paper: Neuro-Immune Hemostasis: Homeostasis and Diseases in the Central Nervous System. Ciro De Luca, et al. Front Cell Neurosci. 2018;12:459. PMC6275309, FIGURE 1
Pathway figure: Molecular pathways of the neuro-immune hemostasis model
